Ketoconazole
Mus musculus, Comparative Toxicogenomics Database, MeSH D007654

Ketoconazole results in increased expression of mRNA:
- Asb17, Clcf1, Clec4e, Cyp7a1, Fabp5, Fbxw2, Fosl1, Hif1an, Hmga2, Hmgcs1, Klk1, Klra16, Myt1, Rpp25, Sema3e, Slc25a36, Sult1e1, Sult3a1, Tbc1d9, Tpcn1, Ttc39a, Wdr17, Zfp451 (PMID 31099283)
- Bcl2l11, Bid, Bnip1, Casp12, Casp9, Cdkn1a, Faf1, Fas, Mki67, Tnf, Tnfrsf1a, Tnfrsf1b (PMID 25808816)
- Aldh1a7, Cyp2a5, Cyp2b10, Cyp3a11 (PMID 17966066)
- Ddit3, Idi1, Msmo1 (PMID 16330322)
- Dmc1, Sycp3 (PMID 16574651)
- Il1b, Nlrp3 (PMID 28138970)
- Cyp1a1 (PMID 17283379)
- Cyp51 (PMID 29337257)
- Nqo1 (PMID 17923278)
- Star (PMID 10960482)
- Stra8 (PMID 16461896)

Ketoconazole results in decreased expression of mRNA:
- Amdhd1, Aox3, Bicc1, Calb1, Cpn2, Enpp3, Gad1, Gjb1, Gpr6, Hmgcs2, Hoxa4, Hsd3b5, Klra12, Lyz1, Nlrp4b, Ntng1, Palld, Ptgds, Rapgef4, Rgs16, Syt3, Tmsb4x, Tspan8 (PMID 31099283)
- Drd4, Eppin, Gpd1, Rhox5 (PMID 19587329)
- Cga, Trp63 (PMID 25808816)
- Cyp2d22 (PMID 19594327)
- Pou5f1 (PMID 16574651)

Ketoconazole results in decreased activity of protein:
- Cyp1a1, Cyp1a2, Cyp1b1, Cyp2a4, Cyp2b10, Cyp2c29, CYP2C9, CYP2D6, Cyp3a11, CYP3A4 (PMID 18420780)
- Cyp2d22 (PMID 22334051)
- Nr1i3 (PMID 16819505)

Ketoconazole results in increased expression of protein:
- Cyp2a5, Cyp3a11, Cyp3a25, Cyp4a10, Cyp51, Gstm1, Por (PMID 17966066)
- Alpl, Got1, Gpt (PMID 31099283)
- Nqo1 (PMID 17923278)

Ketoconazole results in decreased expression of protein:
- Hamp, Saa1, Saa2, Saa3 (PMID 17966066)
- Ar (PMID 19587329)
- Cyp2d22 (PMID 19594327)

Ketoconazole results in increased activity of protein:
- Ahr (PMID 25000292)

Ketoconazole binds to protein:
- Nr3c1 (PMID 15755314)

Ketoconazole results in decreased expression of protein modified form:
- Pomc (PMID 25808816)

Interactions in context:
- Ketoconazole inhibits the reaction [Pregnenolone Carbonitrile results in increased expression of ABCB1 mRNA] (PMID 16819505)
- Ketoconazole inhibits the reaction [Pregnenolone Carbonitrile results in increased expression of ABCB1 protein] (PMID 16819505)
- Ketoconazole inhibits the reaction [ABCB1A protein results in increased secretion of fluorexon] (PMID 12235267)
- AHR promotes the reaction [Ketoconazole results in increased expression of NQO1 mRNA] (PMID 17923278)
- AHR promotes the reaction [Ketoconazole results in increased expression of NQO1 protein] (PMID 17923278)
- Ketoconazole inhibits the reaction [Phenobarbital results in increased expression of AHR protein] (PMID 17505019)
- Ketoconazole binds to and results in decreased activity of and results in increased expression of CYP1A1 protein (PMID 26886340)
- Ketoconazole results in increased expression of and results in increased activity of CYP1A1 protein (PMID 17283379)
- Ketoconazole inhibits the reaction [CYP1A2 protein results in increased oxidation of Uroporphyrinogens] (PMID 1567206)
- Ketoconazole inhibits the reaction [Calcifediol results in increased expression of CYP24A1 mRNA] (PMID 18840526)
- Ketoconazole promotes the reaction [Calcitriol results in increased expression of CYP24A1 mRNA] (PMID 18840526)
- Ketoconazole inhibits the reaction [CYP2D22 protein results in increased metabolism of Dextromethorphan] (PMID 16595712)
- Ketoconazole inhibits the reaction [Maneb results in decreased expression of CYP2D22 protein] (PMID 22334051)
- Ketoconazole inhibits the reaction [Nicotine inhibits the reaction [1-Methyl-4-phenyl-1,2,3,6-tetrahydropyridine results in decreased expression of CYP2D22 mRNA]] (PMID 19594327)
- Ketoconazole inhibits the reaction [Nicotine inhibits the reaction [1-Methyl-4-phenyl-1,2,3,6-tetrahydropyridine results in decreased expression of CYP2D22 protein]] (PMID 19594327)
- Ketoconazole inhibits the reaction [Nicotine results in increased expression of CYP2D22 mRNA] (PMID 19594327)
- Ketoconazole inhibits the reaction [Nicotine results in increased expression of CYP2D22 protein] (PMID 19594327)
- Ketoconazole inhibits the reaction [Paraquat results in decreased expression of CYP2D22 protein] (PMID 22334051)
- Ketoconazole promotes the reaction [1-Methyl-4-phenyl-1,2,3,6-tetrahydropyridine results in decreased expression of CYP2D22 mRNA] (PMID 19594327)
- Ketoconazole promotes the reaction [1-Methyl-4-phenyl-1,2,3,6-tetrahydropyridine results in decreased expression of CYP2D22 protein] (PMID 19594327)
- Nicotine inhibits the reaction [Ketoconazole results in decreased expression of CYP2D22 mRNA] (PMID 19594327)
- Nicotine inhibits the reaction [Ketoconazole results in decreased expression of CYP2D22 protein] (PMID 19594327)
- [Ketoconazole co-treated with Docetaxel] results in increased expression of CYP3A11 mRNA (PMID 24488374)
- Ketoconazole inhibits the reaction [Pregnenolone Carbonitrile results in increased expression of CYP3A11 mRNA] (PMID 16819505)
- Ketoconazole inhibits the reaction [Pregnenolone Carbonitrile results in increased expression of CYP3A11 protein] (PMID 16819505)
- EIF2S1 protein mutant form inhibits the reaction [Ketoconazole results in increased expression of DDIT3 mRNA] (PMID 16330322)
- Ketoconazole inhibits the reaction [FSHB protein results in increased expression of DRD4 mRNA] (PMID 19587329)
- Metribolone inhibits the reaction [Ketoconazole results in decreased expression of DRD4 mRNA] (PMID 19587329)
- Ketoconazole inhibits the reaction [Tunicamycin results in increased phosphorylation of EIF2AK3 protein] (PMID 16330322)
- EIF2S1 protein mutant form promotes the reaction [Ketoconazole results in increased expression of IDI1 mRNA] (PMID 16330322)
- EIF2S1 protein mutant form promotes the reaction [Ketoconazole results in increased expression of MSMO1 mRNA] (PMID 16330322)
- Ketoconazole inhibits the reaction [FSHB protein results in increased expression of EPPIN mRNA] (PMID 19587329)
- Metribolone inhibits the reaction [Ketoconazole results in decreased expression of EPPIN mRNA] (PMID 19587329)
- Ketoconazole inhibits the reaction [FSHB protein results in increased expression of GPD1 mRNA] (PMID 19587329)
- Ketoconazole inhibits the reaction [FSHB protein results in increased expression of RHOX5 mRNA] (PMID 19587329)
- Metribolone inhibits the reaction [Ketoconazole results in decreased expression of GPD1 mRNA] (PMID 19587329)
- Ketoconazole inhibits the reaction [columbin results in increased activity of GPT protein] (PMID 32162908)
- Ketoconazole promotes the reaction [gelsemine results in increased expression of GPT protein] (PMID 34627953)
- Ketoconazole inhibits the reaction [IL6 protein results in increased expression of HAMP mRNA] (PMID 17966066)
- Ketoconazole inhibits the reaction [[IL1B protein co-treated with IL6 protein] results in increased expression of SAA1 mRNA] (PMID 17966066)
- Ketoconazole inhibits the reaction [[IL1B protein co-treated with IL6 protein] results in increased expression of SAA2 mRNA] (PMID 17966066)
- Ketoconazole promotes the reaction [gelsemine results in increased expression of IL1B protein] (PMID 34627953)
- Ketoconazole inhibits the reaction [TNF protein results in increased expression of MADCAM1 protein] (PMID 12388057)
- Dactinomycin inhibits the reaction [Ketoconazole results in increased expression of NQO1 mRNA] (PMID 17923278)
- Ketoconazole inhibits the reaction [Pregnenolone Carbonitrile results in increased activity of NR1I2 protein] (PMID 16819505)
- Ketoconazole inhibits the reaction [1,4-bis(2-(3,5-dichloropyridyloxy))benzene results in increased activity of NR1I3 protein] (PMID 16819505)
- Metribolone inhibits the reaction [Ketoconazole results in decreased expression of RHOX5 mRNA] (PMID 19587329)
- Ketoconazole inhibits the reaction [Tunicamycin results in decreased glycosylation of SERPINH1 protein] (PMID 16330322)
- Ketoconazole inhibits the reaction [Maneb results in decreased expression of SLC18A2 protein] (PMID 22334051)
- Ketoconazole inhibits the reaction [Paraquat results in decreased expression of SLC18A2 protein] (PMID 22334051)
- Ketoconazole inhibits the reaction [Maneb results in decreased expression of TH protein] (PMID 22334051)
- Ketoconazole inhibits the reaction [Nicotine inhibits the reaction [1-Methyl-4-phenyl-1,2,3,6-tetrahydropyridine results in decreased expression of TH protein]] (PMID 19594327)
- Ketoconazole inhibits the reaction [Paraquat results in decreased expression of TH protein] (PMID 22334051)

Effects on cell and tissue processes:
- [Ketoconazole results in increased susceptibility to humantenmine] which results in decreased aerobic respiration (PMID 38734219)
- Ketoconazole inhibits the reaction [Phenytoin results in increased androgen metabolic process], in Liver (PMID 19903449)
- Ketoconazole inhibits the reaction [Phenytoin results in increased androgen metabolic process], in Brain, Microsomes (PMID 19226368)
- Ketoconazole inhibits the reaction [[Phenytoin results in increased androgen metabolic process] which results in increased abundance of Hydroxytestosterones], in Brain, Microsomes (PMID 19226368)
- Ketoconazole inhibits the reaction [[Phenytoin results in increased androgen metabolic process] which results in increased hydroxylation of Testosterone], in Liver (PMID 19903449)
- Ketoconazole inhibits the reaction [[Phenytoin results in increased androgen metabolic process] which results in increased hydroxylation of Testosterone], in Brain, Microsomes (PMID 19226368)
- Ketoconazole affects bile acid metabolic process, in Microsomes, Liver (PMID 36804361)
- [Ketoconazole affects bile acid metabolic process] which results in decreased hydroxylation of Chenodeoxycholic Acid, in Microsomes, Liver (PMID 36804361)
- [Ketoconazole affects bile acid metabolic process] which results in decreased hydroxylation of Lithocholic Acid, in Microsomes, Liver (PMID 36804361)
- [Ketoconazole affects bile acid metabolic process] which results in decreased hydroxylation of Taurochenodeoxycholic Acid, in Microsomes, Liver (PMID 36804361)
- [Ketoconazole affects bile acid metabolic process] which results in decreased hydroxylation of Taurodeoxycholic Acid, in Microsomes, Liver (PMID 36804361)
- [Ketoconazole affects bile acid metabolic process] which results in decreased hydroxylation of Taurolithocholic Acid, in Microsomes, Liver (PMID 36804361)
- Ketoconazole results in decreased calcitriol biosynthetic process from calciol, in Skin (PMID 18580964)
- Ketoconazole results in decreased cardiac muscle cell differentiation, in Embryonic Stem Cells, Cells, Cultured (PMID 29337257)
- Ketoconazole inhibits the reaction [[9-cis-retinal results in increased cellular response to high light intensity] which results in increased cell death], in Photoreceptor Cells, Cell Line (PMID 24519941)
- 11,12-epoxy-5,8,14-eicosatrienoic acid inhibits the reaction [Ketoconazole inhibits the reaction [VEGFA protein results in increased endothelial tube morphogenesis]], in Lung, Endothelial Cells, Cells, Cultured (PMID 19464254)
- Ketoconazole inhibits the reaction [VEGFA protein results in increased endothelial tube morphogenesis], in Lung, Endothelial Cells, Cells, Cultured (PMID 19464254)
- Ketoconazole inhibits the reaction [Cholesterol, LDL results in increased entry of bacterium into host cell], in Bone Marrow, Macrophages, Cells, Cultured (PMID 12183525)
- Ketoconazole results in decreased entry of bacterium into host cell, in Bone Marrow, Macrophages, Cells, Cultured (PMID 12183525)
- [Ketoconazole results in decreased response to UV-B] which results in decreased establishment of skin barrier, in Skin (PMID 18580964)
- [Ketoconazole results in decreased glutathione derivative biosynthetic process] which results in decreased glutathionylation of and results in decreased susceptibility to fraxinellone, in Liver (PMID 32484342)
- [Ketoconazole results in decreased glutathione derivative biosynthetic process] which results in decreased glutathionylation of fraxinellone, in Microsomes, Liver (PMID 32484342)
- Ketoconazole inhibits the reaction [diosbulbin B affects glutathione metabolic process], in Liver (PMID 25851819)
- Ketoconazole inhibits the reaction [[diosbulbin B affects glutathione metabolic process] which results in decreased abundance of Glutathione], in Liver (PMID 25851819)
- Ketoconazole inhibits the reaction [S-Nitroso-N-Acetylpenicillamine results in decreased inorganic cation transmembrane transport], in Kidney, Epithelial Cells, Cell Line (PMID 12582005)
- Ketoconazole inhibits the reaction [[S-Nitroso-N-Acetylpenicillamine results in decreased inorganic cation transmembrane transport] which results in decreased uptake of Rubidium], in Kidney, Epithelial Cells, Cell Line (PMID 12582005)
- Ketoconazole inhibits the reaction [columbin results in increased L-aspartate:2-oxoglutarate aminotransferase activity], in Serum (PMID 32162908)
- [Ketoconazole co-treated with gelsemine] results in increased leukocyte migration involved in inflammatory response, in Liver (PMID 34627953)
- [Ketoconazole co-treated with gelsemine] results in increased leukocyte migration involved in inflammatory response, in Brain (PMID 34627953)
- Ketoconazole promotes the reaction [[gelsemine affects lipid catabolic process] which results in increased abundance of Malondialdehyde], in Brain (PMID 34627953)
- Ketoconazole promotes the reaction [[gelsemine affects lipid catabolic process] which results in increased abundance of Malondialdehyde], in Liver (PMID 34627953)
- Ketoconazole inhibits the reaction [[CYP2D22 protein results in increased oxidative demethylation] which results in decreased methylation of Dextromethorphan] (PMID 16595712)
- Ketoconazole results in increased positive regulation of apoptotic process, in Testis (PMID 19587329)
- EIF2S1 protein mutant form promotes the reaction [Ketoconazole results in increased positive regulation of cell death], in Embryo, Mammalian, Fibroblasts, Cell Line (PMID 16330322)
- Ketoconazole inhibits the reaction [Tunicamycin results in increased positive regulation of cell death], in Embryo, Mammalian, Fibroblasts, Cell Line (PMID 16330322)
- Ketoconazole results in increased positive regulation of cell death, in Corticotrophs, Cell Line (PMID 25808816)
- Ketoconazole results in increased positive regulation of cell death, in Gonadotrophs, Cell Line (PMID 25808816)
- Ketoconazole results in increased positive regulation of cell death, in Embryo, Mammalian, Fibroblasts, Cell Line (PMID 16330322)
- Ketoconazole results in decreased positive regulation of cell population proliferation, in Corticotrophs, Cell Line (PMID 25808816)
- Ketoconazole results in decreased positive regulation of cell population proliferation, in Gonadotrophs, Cell Line (PMID 25808816)
- Ketoconazole results in decreased positive regulation of cell population proliferation, in Hepatocytes, Cells, Cultured (PMID 17966066)
- Ketoconazole inhibits the reaction [Nicotine inhibits the reaction [1-Methyl-4-phenyl-1,2,3,6-tetrahydropyridine results in decreased positive regulation of dopamine biosynthetic process]], in Corpus Striatum (PMID 19594327)
- Ketoconazole inhibits the reaction [Nicotine inhibits the reaction [[1-Methyl-4-phenyl-1,2,3,6-tetrahydropyridine results in decreased positive regulation of dopamine biosynthetic process] which results in decreased abundance of Dopamine]], in Corpus Striatum (PMID 19594327)
- 11,12-epoxy-5,8,14-eicosatrienoic acid inhibits the reaction [Ketoconazole inhibits the reaction [VEGFA protein results in increased positive regulation of endothelial cell proliferation]], in Lung, Endothelial Cells, Cells, Cultured (PMID 19464254)
- Ketoconazole inhibits the reaction [VEGFA protein results in increased positive regulation of endothelial cell proliferation], in Lung, Endothelial Cells, Cells, Cultured (PMID 19464254)
- Ketoconazole inhibits the reaction [Nicotine inhibits the reaction [1-Methyl-4-phenyl-1,2,3,6-tetrahydropyridine results in increased positive regulation of neuron death]], in Pars Compacta (PMID 19594327)
- Ketoconazole results in decreased positive regulation of testosterone secretion, in Testis (PMID 19587329)
- Ketoconazole results in decreased response to UV-B, in Skin (PMID 18580964)
- [Ketoconazole results in decreased response to UV-B] which results in decreased expression of CAMP protein, in Skin (PMID 18580964)
- [Ketoconazole results in decreased response to UV-B] which results in decreased expression of CYP27B1 mRNA, in Skin (PMID 18580964)
- [Ketoconazole results in decreased response to UV-B] which results in decreased expression of DEFB2 protein, in Skin (PMID 18580964)
- [Ketoconazole results in decreased response to UV-B] which results in decreased expression of DEFB3 protein, in Skin (PMID 18580964)
- [Ketoconazole results in decreased response to UV-B] which results in decreased expression of FASN mRNA, in Skin (PMID 18580964)
- [Ketoconazole results in decreased response to UV-B] which results in decreased expression of HMGCR mRNA, in Skin (PMID 18580964)
- [Ketoconazole results in decreased response to UV-B] which results in decreased expression of SPTLC2 mRNA, in Skin (PMID 18580964)
- [Ketoconazole results in decreased response to UV-B] which results in decreased expression of VDR mRNA, in Skin (PMID 18580964)
- Ketoconazole inhibits the reaction [Paclitaxel inhibits the reaction [tribromoethanol results in decreased righting reflex]] (PMID 16819505)
- Ketoconazole inhibits the reaction [Pregnenolone Carbonitrile inhibits the reaction [tribromoethanol results in decreased righting reflex]] (PMID 16819505)
- Ketoconazole results in decreased triterpenoid metabolic process, in Bile (PMID 32633501)
- [Ketoconazole results in decreased triterpenoid metabolic process] results in decreased abundance of [Glutathione binds to malealdehyde analog], in Bile (PMID 32633501)
- Ketoconazole results in decreased vitamin D3 metabolic process, in Motor Neurons, Cell Line (PMID 26704532)
- [Ketoconazole results in decreased vitamin D3 metabolic process] which results in decreased chemical synthesis of 24,25-Dihydroxyvitamin D 3, in Motor Neurons, Cell Line (PMID 26704532)
- [Ketoconazole results in decreased vitamin D3 metabolic process] which results in decreased hydroxylation of Calcifediol, in Motor Neurons, Cell Line (PMID 26704532)
- Ketoconazole inhibits the reaction [Phenytoin results in increased xenobiotic metabolic process], in Liver (PMID 19903449)
- Ketoconazole inhibits the reaction [[Phenytoin results in increased xenobiotic metabolic process] which results in decreased alkylation of benzyloxyresorufin], in Liver (PMID 19903449)
- Ketoconazole results in decreased xenobiotic metabolic process, in Plasma (PMID 24488374)
- Ketoconazole results in decreased xenobiotic metabolic process, in Intestines, Microsomes (PMID 12695342)
- [Ketoconazole results in decreased xenobiotic metabolic process] which results in decreased chemical synthesis of 1-hydroxymethylmidazolam, in Intestines, Microsomes (PMID 12695342)
- [Ketoconazole results in decreased xenobiotic metabolic process] which results in decreased chemical synthesis of 4-hydroxymidazolam, in Intestines, Microsomes (PMID 12695342)
- [Ketoconazole results in decreased xenobiotic metabolic process] which results in decreased hydroxylation of Midazolam, in Intestines, Microsomes (PMID 12695342)
- [Ketoconazole results in decreased xenobiotic metabolic process] which results in increased abundance of 1-hydroxymethylmidazolam, in Plasma (PMID 12695342)
- [Ketoconazole results in decreased xenobiotic metabolic process] which results in increased abundance of Docetaxel, in Plasma (PMID 24488374)
- [Ketoconazole results in decreased xenobiotic metabolic process] which results in increased abundance of Midazolam, in Plasma (PMID 12695342)
